Relations of Homo sapiens FKBP3 in HumanCyc, through Pathway Commons
These relations were computed from reaction records, so a cited paper may support only one of the underlying steps.

FKBP3 controls consumption of peptidylproline (omega=180).
FKBP3 controls production of peptidylproline (omega=0).